A compound

## Properties
Formula: C19H25NO4
Exact mass: 331.1784
Mol weight: 331.41

## Classification
Pesticides > Pesticides > Insecticides > Pyrethroid insecticides

This compound is Tetramethrin.
KEGG compound C18373
Also called: Neo-pynamin; Phthalthrin

## Comment
Same as: D07368

## Cross-references
CAS: 7696-12-0
PubChem: 124489047
ChEBI: 39397
